Caption: Capsaicinoid biosynthetic pathway (). Schematic representations of the subcellular locations of the main steps involved in capsaicinoid biosynthesis. The convergence of two pathways is required- the phenylpropanoid pathway, which leads formation of vanillylamine, and the branched chain fatty acid pathway, which forms the 8-methyl-6-nonenoyl-CoA; the two final compounds are condensed by capsaicinoid synthase to form capsaicin. Abbreviations: ACS, acyl-CoA synthetase; AMT, aminotransferase; BCAT, branched-chain amino acid aminotransferase; C4H, cinnamate 4-hydroxylase; 4CL, 4-coumaroyl-CoA ligase; COMT, caffeoyl-CoA 3-O-methyltransferase; CS, capsaicinoid synthase; FatA, acyl-ACP thioesterase; HCHL, hydroxycinnamoyl-CoA hydratase lyase; PAL, phenylalanine ammonia-lyase.
Paper: Integrative Analysis of the Metabolome and Transcriptome of a Cultivated Pepper and Its Wild Progenitor Chiltepin (Capsicum annuum L. var. glabriusculum) Revealed the Loss of Pungency During Capsicum Domestication. Bipei Zhang, et al. Front Plant Sci. 2021;12:783496. PMC8767146, F1
Pathway figure: Integrative Analysis of the Metabolome and Transcriptome of a Cultivated Pepper and Its Wild Progenitor Chiltepin (Capsicum annuum L. var. glabriusculum) Revealed the Loss of Pungency During Capsicum Domestication
